Sensitization to allergens and development of allergic responses
Adjuvants for allergy immunotherapeutics. Carlos Gamazo, et al. Hum Vaccin Immunother. 2017 Sep;13(10):2416-2427. PMC5647973, Figure 1

Sensitization to allergens and development of allergic responses. The sensitization pathway starts when an Antigen Presenting cell (APC) recognizes and processes an environmental protein as potentially dangerous, such as inhalants allergens (pollen, animal dander, house dust mites), or food proteins. This phase is known as sensitization. During allergen sensitization, naïve T cells are primed into CD4+ T helper type 2 T cells, producing Th2 cytokines as IL4 and IL-13, which are responsible of class switching to the IgE production by B cells. IgE will bind to the surface mast cells and basophils IgE receptor. Upon the next encounter with the allergen, the protein will crosslink 2 IgE molecules starting a signaling cascade that causing mast cells and basophils degranulation, releasing preformed mediators (histamine, proteases, prostaglandins, thromboxanes) constituting the early-phase response. In addition, mast cells and basophils also produce cytokines and chemokines that recruit inflammatory cells to the site (late-phase). This immune response type 2 (Th2) immunity is counterbalanced by Type 1 (Th1) immunity and T regulatory cells.
